Koduru2022 - Lactococcus lactis subsp. lactis IL1403 (BioModels MODEL2210190010): Glycine, serine and threonine metabolism
Organism: Lactococcus lactis
15 reactions and 17 genes.

1. homoserine kinase, EC 2.7.1.39
   ATP + L_Homoserine => ADP + H + O Phospho L homoserine  (cytoplasm)
   Genes: COBRAProtein307

2. threonine synthase, EC 4.2.3.1
   H2O + O Phospho L homoserine => Phosphate + L_Threonine  (cytoplasm)
   Genes: COBRAProtein501

3. threonine aldolase, EC 4.1.2.5
   L_Threonine <=> Acetaldehyde + Glycine  (cytoplasm)
   Genes: COBRAProtein249

4. L threonine deaminase, EC 4.3.1.19
   L_Threonine => 2_Oxobutanoate + Ammonium  (cytoplasm)
   Genes: COBRAProtein23 or COBRAProtein4 or COBRAProtein24

5. L-threonine dehydrogenase, EC 1.1.1.103
   NAD+ + L_Threonine => L-2-Amino-3-oxobutanoate + 2 H + Nicotinamide adenine dinucleotide reduced  (cytoplasm)
   Genes: COBRAProtein110

6. phosphoglycerate dehydrogenase, EC 1.1.1.95
   3 Phospho D glycerate + NAD+ => 3_Phosphohydroxypyruvate + H + Nicotinamide adenine dinucleotide reduced  (cytoplasm)
   Genes: COBRAProtein397 or COBRAProtein398

7. phosphoserine transaminase, EC 2.6.1.52
   3_Phosphohydroxypyruvate + L_Glutamate => 2_Oxoglutarate + O Phospho L serine  (cytoplasm)
   Genes: COBRAProtein381

8. phosphoserine phosphatase L serine, EC 3.1.3.3
   H2O + O Phospho L serine => Phosphate + L_Serine  (cytoplasm)
   Genes: COBRAProtein452

9. L serine deaminase, EC 4.3.1.17
   L_Serine => Ammonium + Pyruvate  (cytoplasm)
   Genes: COBRAProtein484 and COBRAProtein483

10. 2-aminoethylphosphonate-pyruvate transaminase, EC 2.6.1.37
   2 Aminoethyl phosphonate + Pyruvate => L_Alanine + Phosphonoacetaldehyde  (cytoplasm)
   Genes: COBRAProtein568

11. L-serine hydrolyase, EC 4.2.1.20
   C 3 Indolyl glycerol 3 phosphate + L_Serine <=> Glyceraldehyde 3 phosphate + H2O + L_Tryptophan  (cytoplasm)
   Genes: COBRAProtein620

12. threonine synthase, EC 4.2.3.1
   H2O + O Phospho 4 hydroxy L threonine => 4-Hydroxy-L-threonine + Phosphate  (cytoplasm)
   Genes: COBRAProtein501

13. S aminomethyldihydrolipoylprotein 6S tetrahydrofolate aminomethyltransferase ammonia forming, EC 2.1.2.10
   S aminomethyldihydrolipoamide + 5 6 7 8 Tetrahydrofolate => Lipoamide + 5 10 Methylenetetrahydrofolate + Ammonia  (cytoplasm)
   Genes: COBRAProtein244

14. L-homeserine ammonia-lyase, EC 4.4.1.1
   L_Homoserine => 2_Oxobutanoate + Ammonium  (cytoplasm)
   Genes: COBRAProtein149

15. D-serine deaminase, EC 4.3.1.18
   D-Serine => Ammonium + Pyruvate  (cytoplasm)
   Genes: COBRAProtein24

Genes: COBRAProtein307, COBRAProtein397, COBRAProtein398, COBRAProtein381, COBRAProtein452, COBRAProtein484, COBRAProtein483, COBRAProtein249, COBRAProtein23, COBRAProtein4, COBRAProtein24, COBRAProtein501, COBRAProtein568, COBRAProtein244, COBRAProtein149, COBRAProtein110, COBRAProtein620